Nag2011_ChloroplasticStarchDegradation (BioModels BIOMD0000000353)

Organism: Arabidopsis
Publication: PMID 21682905
Annotated as: GO:0005983

This model is from the article:
Kinetic modeling and exploratory numerical simulation of chloroplastic starch degradation.
Nag A, Lunacek M, Graf PA, Chang CH. BMC Syst Biol.2011 Jun 18;5:94. 21682905,
Abstract:
BACKGROUND:
Higher plants and algae are able to fix atmospheric carbon dioxide through photosynthesis and store this fixed carbon in large quantities as starch, which can be hydrolyzed into sugars serving as feedstock for fermentation to biofuels and precursors. Rational engineering of carbon flow in plant cells requires a greater understanding of how starch breakdown fluxes respond to variations in enzyme concentrations, kinetic parameters, and metabolite concentrations. We have therefore developed and simulated a detailed kinetic ordinary differential equation model of the degradation pathways for starch synthesized in plants and green algae, which to our knowledge is the most complete such model reported to date. RESULTS:
Simulation with 9 internal metabolites and 8 external metabolites, the concentrations of the latter fixed at reasonable biochemical values, leads to a single reference solution showing β-amylase activity to be the rate-limiting step in carbon flow from starch degradation. Additionally, the response coefficients for stromal glucose to the glucose transporter kcat and KM are substantial, whereas those for cytosolic glucose are not, consistent with a kinetic bottleneck due to transport. Response coefficient norms show stromal maltopentaose and cytosolic glucosylated arabinogalactan to be the most and least globally sensitive metabolites, respectively, and β-amylase kcat and KM for starch to be the kinetic parameters with the largest aggregate effect on metabolite concentrations as a whole. The latter kinetic parameters, together with those for glucose transport, have the greatest effect on stromal glucose, which is a precursor for biofuel synthetic pathways. Exploration of the steady-state solution space with respect to concentrations of 6 external metabolites and 8 dynamic metabolite concentrations show that stromal metabolism is strongly coupled to starch levels, and that transport between compartments serves to lower coupling between metabolic subsystems in different compartments. CONCLUSIONS:
We find that in the reference steady state, starch cleavage is the most significant determinant of carbon flux, with turnover of oligosaccharides playing a secondary role. Independence of stationary point with respect to initial dynamic variable values confirms a unique stationary point in the phase space of dynamically varying concentrations of the model network. Stromal maltooligosaccharide metabolism was highly coupled to the available starch concentration. From the most highly converged trajectories, distances between unique fixed points of phase spaces show that cytosolic maltose levels depend on the total concentrations of arabinogalactan and glucose present in the cytosol. In addition, cellular compartmentalization serves to dampen much, but not all, of the effects of one subnetwork on another, such that kinetic modeling of single compartments would likely capture most dynamics that are fast on the timescale of the transport reactions.

Compartments: Cell (size 3.534e-12) GO:0005623; Cytosol (size 1.5797e-12) GO:0005829; Chloroplast (size 7.068e-13) GO:0009507; Chloroplast Outer Membrane (size 1000) GO:0009707; Chloroplast Intermembrane Space (size 7.068e-15) GO:0031972; Chloroplast Inner Membrane (size 1000) GO:0009706; Chloroplast Stroma (size 3.534e-13) GO:0009570

Species
- H+ [Cytosol]: symbol cpd_C00080_CY; initial 1.5797e-13; fixed; KEGG C00080; CHEBI:24636
- Starch [Chloroplast Stroma]: symbol cpd_C00369_CS; initial 5.72394e-14; fixed; KEGG C00369; CHEBI:28017
- Starch Glucosyl unit [Chloroplast Stroma]: symbol cpd_C00369Glc_CS; initial 3.534e-10; fixed; KEGG C00369; CHEBI:28017
- Starch exposed to Beta Amylase due to action of Isoamylase (Starch DB) [Chloroplast Stroma]: symbol cpd_C00369db_CS; initial 0; fixed; KEGG C00369; CHEBI:28017
- Maltose [Cytosol]: symbol cpd_C00208_CY; initial 1.5797e-11; CHEBI:17306; KEGG C00208
- Maltose [Chloroplast Stroma]: symbol cpd_C00208_CS; initial 3.534e-12; CHEBI:17306; KEGG C00208
- Maltotriose [Chloroplast Stroma]: symbol cpd_C01835_CS; initial 3.534e-11; CHEBI:61993; KEGG C01835
- Maltopentaose [Chloroplast Stroma]: symbol cpd_G00343_CS; initial 3.534e-10; CHEBI:62006
- (D)-Glucose [Chloroplast Stroma]: symbol cpd_C00031_CS; initial 3.534e-12; CHEBI:17634
- (D)-Glucose [Cytosol]: symbol cpd_C00031_CY; initial 1.5797e-11; KEGG C00031; CHEBI:17634
- Arabinogalactan (AG) [Cytosol]: symbol cpd_C00569_CY; initial 1.5797e-08; CHEBI:27569; KEGG C00569
- Glucosyl Arabinogalactan (GlcAG) [Cytosol]: symbol cpd_C00569Glc_CY; initial 1.5797e-08; CHEBI:27569; KEGG C00569
- ATP pool [Cytosol]: symbol cpd_C00002tot_CY; initial 1.5797e-08; fixed; CHEBI:15422; KEGG C00002
- ADP pool [Cytosol]: symbol cpd_C00008tot_CY; initial 1.5797e-08; fixed; KEGG C00008; CHEBI:16761
- Orthophosphate(HPi) pool [Cytosol]: symbol cpd_C00009tot_CY; initial 1.5797e-08; fixed; KEGG C00009; CHEBI:18367
- Glutathione (reduced) [Cytosol]: symbol cpd_C00051_CY; initial 1.5797e-09; CHEBI:16856; KEGG C00051
- (D)-Glucose-1,6-bisphosphate pool [Cytosol]: symbol cpd_C00660tot_CY; initial 1.5797e-08; KEGG C00660; CHEBI:17680
- 2,3-Bisphosphoglycerate pool [Cytosol]: symbol cpd_C03339tot_CY; initial 1.5797e-08; KEGG C03339; CHEBI:19324
- G1P pool [Cytosol]: symbol cpd_C00103tot_CY; initial 1.5797e-08; fixed; KEGG C11450; CHEBI:29042
- G6P pool [Cytosol]: symbol cpd_C00092tot_CY; initial 1.5797e-08; fixed; KEGG C00668; CHEBI:17665
- Beta amylase [Chloroplast Stroma]: symbol ec_3_2_1_2_CS; initial 2.76712e-15; EC 3.2.1.2
- Isoamylase [Chloroplast Stroma]: symbol ec_3_2_1_68_CS; initial 4.17012e-15; EC 3.2.1.68
- Disproportionating enzyme 1(DPE1) [Chloroplast Stroma]: symbol ec_2_4_1_25_CS; initial 7.068e-13; EC 2.4.1.25
- Disproportionating enzyme 2(DPE2) [Cytosol]: symbol ec_2_4_1_25_CY; initial 3.1594e-12; EC 2.4.1.25
- Cytosolic Glucan phosphorylase [Cytosol]: symbol ec_2_4_1_1_CY; initial 3.1594e-12; EC 2.4.1.1
- Hexokinase [Cytosol]: symbol ec_2_7_1_1_CY; initial 1.5797e-11; EC 2.7.1.1
- Maltose exporter (MEX) [Chloroplast Intermembrane Space]: symbol tc_2_A_84_1_2_CIMS; initial 1.4136e-14
- Glucose transporter (pGlcT) [Chloroplast Intermembrane Space]: symbol tc_2_A_1_1_17_CIMS; initial 1.4136e-13

Reactions
1. Maltose formation from Starch: 12345.7 Starch Glucosyl unit [Chloroplast Stroma] <=> 2923.98 Maltose [Chloroplast Stroma]
   modifiers: Beta amylase [Chloroplast Stroma] (raises the rate), Starch [Chloroplast Stroma] (raises the rate), Starch exposed to Beta Amylase due to action of Isoamylase (Starch DB) [Chloroplast Stroma] (raises the rate)
   rate = ChloroplastStroma * Function_for_Maltose_formation_from_Starch(C00208_MW, R02112CS_G2C_KM, R02112CS_Gn_KM, R02112CS_Gn_kcat, R02112CS_Keq, conv_gm_umole, cpd_C00208_CS / ChloroplastStroma, cpd_C00369_CS / ChloroplastStroma, cpd_C00369db_CS / ChloroplastStroma, ec_3_2_1_2_CS / ChloroplastStroma, f_G2, f_bamylase)
2. Maltotriose formation from Starch: 18518.5 Starch Glucosyl unit [Chloroplast Stroma] => 1984.13 Maltotriose [Chloroplast Stroma]
   modifiers: Beta amylase [Chloroplast Stroma] (raises the rate), Starch [Chloroplast Stroma] (raises the rate), Starch exposed to Beta Amylase due to action of Isoamylase (Starch DB) [Chloroplast Stroma] (raises the rate)
   rate = ChloroplastStroma * Function_for_Maltotriose_formation_from_Starch(R02112CS_Gn_KM, R02112CS_Gn_kcat, conv_gm_umole, cpd_C00369_CS / ChloroplastStroma, cpd_C00369db_CS / ChloroplastStroma, ec_3_2_1_2_CS / ChloroplastStroma, f_G3, f_bamylase)
3. Maltopentaose degradation: 1207.73 Maltopentaose [Chloroplast Stroma] => 2923.98 Maltose [Chloroplast Stroma] + 1984.13 Maltotriose [Chloroplast Stroma]
   modifier: Beta amylase [Chloroplast Stroma] (raises the rate)
   rate = ChloroplastStroma * Function_for_Maltopentaose_degradation(G00343_MW, R02112CS_G5_KM, R02112CS_G5_kcat, conv_gm_umole, cpd_G00343_CS / ChloroplastStroma, ec_3_2_1_2_CS / ChloroplastStroma)
4. Maltose exporter: Maltose [Chloroplast Stroma] => Maltose [Cytosol]
   modifier: Maltose exporter (MEX) [Chloroplast Intermembrane Space] (raises the rate)
   rate = Function_for_Maltose_exporter(ChloroplastStroma, TC_2_A_84_1_2_KM, TC_2_A_84_1_2_kcat, cpd_C00208_CS / ChloroplastStroma, tc_2_A_84_1_2_CIMS / ChloroplastIntermembraneSpace)
5. Plastidic Glucose transporter: (D)-Glucose [Chloroplast Stroma] => (D)-Glucose [Cytosol]
   modifier: Glucose transporter (pGlcT) [Chloroplast Intermembrane Space] (raises the rate)
   rate = Function_for_Plastidic_Glucose_transporter(ChloroplastStroma, TC_2_A_1_1_17_KM, TC_2_A_1_1_17_kcat, cpd_C00031_CS / ChloroplastStroma, tc_2_A_1_1_17_CIMS / ChloroplastIntermembraneSpace)
6. Hexokinase: ATP pool [Cytosol] + (D)-Glucose [Cytosol] <=> G6P pool [Cytosol] + ADP pool [Cytosol] + H+ [Cytosol]
   modifiers: Hexokinase [Cytosol] (raises the rate), Glutathione (reduced) [Cytosol] (lowers the rate), (D)-Glucose-1,6-bisphosphate pool [Cytosol] (lowers the rate), 2,3-Bisphosphoglycerate pool [Cytosol] (lowers the rate)
   rate = Cytosol * Function_for_Hexokinase(R00299CY_BPG_Kip, R00299CY_G16P_Kip, R00299CY_G6P_KM, R00299CY_G6P_Ki, R00299CY_G6P_Kip, R00299CY_GSH_Kip, R00299CY_Glc_Ki, R00299CY_MgADP_Ki, R00299CY_MgATP_KM, R00299CY_MgATP_Ki, R00299CY_kfor, R00299CY_krev, cpd_C00002tot_CY / Cytosol, cpd_C00008tot_CY / Cytosol, cpd_C00031_CY / Cytosol, cpd_C00051_CY / Cytosol, cpd_C00092tot_CY / Cytosol, cpd_C00660tot_CY / Cytosol, cpd_C03339tot_CY / Cytosol, ec_2_7_1_1_CY / Cytosol)
   Kinetics reversible random sequential bi-bi.
7. Cytosolic glucan phosphorylase: Glucosyl Arabinogalactan (GlcAG) [Cytosol] + Orthophosphate(HPi) pool [Cytosol] <=> G1P pool [Cytosol] + Arabinogalactan (AG) [Cytosol]
   modifier: Cytosolic Glucan phosphorylase [Cytosol] (raises the rate)
   rate = Cytosol * Function_for_Cytosolic_glucan_phosphorylase(R06050CY_AG_KM, R06050CY_G1P_KM, R06050CY_G1P_Ki, R06050CY_GlcAG_KM, R06050CY_GlcAG_Ki, R06050CY_Keq, R06050CY_Pi_KM, R06050CY_kcat, cpd_C00009tot_CY / Cytosol, cpd_C00103tot_CY / Cytosol, cpd_C00569Glc_CY / Cytosol, cpd_C00569_CY / Cytosol, ec_2_4_1_1_CY / Cytosol)
8. DPE2: Maltose [Cytosol] + Arabinogalactan (AG) [Cytosol] <=> (D)-Glucose [Cytosol] + Glucosyl Arabinogalactan (GlcAG) [Cytosol]
   modifier: Disproportionating enzyme 2(DPE2) [Cytosol] (raises the rate)
   rate = Cytosol * Function_for_DPE2(AT2G40840CY_AG_KM, AT2G40840CY_AG_Ki, AT2G40840CY_G2_KM, AT2G40840CY_G2_Ki, AT2G40840CY_GlcAG_KM, AT2G40840CY_GlcAG_Ki, AT2G40840CY_Glc_KM, AT2G40840CY_Keq, AT2G40840CY_kcat, cpd_C00031_CY / Cytosol, cpd_C00208_CY / Cytosol, cpd_C00569Glc_CY / Cytosol, cpd_C00569_CY / Cytosol, ec_2_4_1_25_CY / Cytosol)
9. DPE1: 2 Maltotriose [Chloroplast Stroma] <=> (D)-Glucose [Chloroplast Stroma] + Maltopentaose [Chloroplast Stroma]
   modifier: Disproportionating enzyme 1(DPE1) [Chloroplast Stroma] (raises the rate)
   rate = ChloroplastStroma * Function_for_DPE1(R05196CS_G3_KM, R05196CS_G3_Ki, R05196CS_G5_KM, R05196CS_G5_Ki, R05196CS_Glc_KM, R05196CS_Keq, R05196CS_kcat, cpd_C00031_CS / ChloroplastStroma, cpd_C01835_CS / ChloroplastStroma, cpd_G00343_CS / ChloroplastStroma, ec_2_4_1_25_CS / ChloroplastStroma)

Rules and equations
- cpd_C00369_CS = cpd_C00369Glc_CS / ChloroplastStroma * C00369_MW / N_Glc_Starch * ChloroplastStroma
- R00299CY_krev = R00299CY_kfor * R00299CY_MgADP_Ki * R00299CY_G6P_KM / (R00299CY_Keq * R00299CY_Glc_Ki * R00299CY_MgATP_KM)
- d(cpd_C00369db_CS)/dt = ec_3_2_1_68_CS / ChloroplastStroma * ec_3_2_1_68_CS_kcat * (1 - 1 / (1 + exp((-100) * (cpd_C00369db_CS / ChloroplastStroma / (cpd_C00369_CS / ChloroplastStroma * (1 - f_bamylase)) - 0.3))) + 1 / (1 + exp((-100) * (cpd_C00369db_CS / ChloroplastStroma / (cpd_C00369_CS / ChloroplastStroma * (1 - f_bamylase)) - 0.3))) * (1 - 1.429 * (cpd_C00369db_CS / ChloroplastStroma / (cpd_C00369_CS / ChloroplastStroma * (1 - f_bamylase)) - 0.3))) * ChloroplastStroma

Functions
- Function_for_Maltose_formation_from_Starch(C00208_MW, R02112CS_G2C_KM, R02112CS_Gn_KM, R02112CS_Gn_kcat, R02112CS_Keq, conv_gm_umole, cpd_C00208_CS, cpd_C00369_CS, cpd_C00369db_CS, ec_3_2_1_2_CS, f_G2, f_bamylase) = R02112CS_Gn_kcat * ec_3_2_1_2_CS * (f_G2 * (f_bamylase * cpd_C00369_CS + cpd_C00369db_CS) - (cpd_C00208_CS * C00208_MW)^2 / R02112CS_Keq) / (conv_gm_umole * (f_G2 * (f_bamylase * cpd_C00369_CS + cpd_C00369db_CS) + R02112CS_Gn_KM * (1 + (cpd_C00208_CS * C00208_MW)^2 / R02112CS_G2C_KM)))
- Function_for_Maltopentaose_degradation(G00343_MW, R02112CS_G5_KM, R02112CS_G5_kcat, conv_gm_umole, cpd_G00343_CS, ec_3_2_1_2_CS) = R02112CS_G5_kcat * ec_3_2_1_2_CS * cpd_G00343_CS * G00343_MW / (conv_gm_umole * (cpd_G00343_CS * G00343_MW + R02112CS_G5_KM))
- Function_for_Plastidic_Glucose_transporter(ChloroplastStroma, TC_2_A_1_1_17_KM, TC_2_A_1_1_17_kcat, cpd_C00031_CS, tc_2_A_1_1_17_CIMS) = ChloroplastStroma * TC_2_A_1_1_17_kcat * tc_2_A_1_1_17_CIMS * cpd_C00031_CS / (TC_2_A_1_1_17_KM + cpd_C00031_CS)
- Function_for_Cytosolic_glucan_phosphorylase(R06050CY_AG_KM, R06050CY_G1P_KM, R06050CY_G1P_Ki, R06050CY_GlcAG_KM, R06050CY_GlcAG_Ki, R06050CY_Keq, R06050CY_Pi_KM, R06050CY_kcat, cpd_C00009tot_CY, cpd_C00103tot_CY, cpd_C00569Glc_CY, cpd_C00569_CY, ec_2_4_1_1_CY) = R06050CY_kcat * ec_2_4_1_1_CY * (cpd_C00569Glc_CY * cpd_C00009tot_CY - cpd_C00103tot_CY * cpd_C00569_CY / R06050CY_Keq) / (R06050CY_GlcAG_Ki * R06050CY_Pi_KM + R06050CY_Pi_KM * cpd_C00569Glc_CY + R06050CY_GlcAG_KM * cpd_C00009tot_CY + cpd_C00569Glc_CY * cpd_C00009tot_CY + R06050CY_GlcAG_Ki * R06050CY_Pi_KM / (R06050CY_G1P_Ki * R06050CY_AG_KM) * (R06050CY_AG_KM * cpd_C00103tot_CY + R06050CY_G1P_KM * cpd_C00569_CY + cpd_C00103tot_CY * cpd_C00569_CY))
- Function_for_Maltose_exporter(ChloroplastStroma, TC_2_A_84_1_2_KM, TC_2_A_84_1_2_kcat, cpd_C00208_CS, tc_2_A_84_1_2_CIMS) = ChloroplastStroma * TC_2_A_84_1_2_kcat * tc_2_A_84_1_2_CIMS * cpd_C00208_CS / (TC_2_A_84_1_2_KM + cpd_C00208_CS)
- Function_for_Hexokinase(R00299CY_BPG_Kip, R00299CY_G16P_Kip, R00299CY_G6P_KM, R00299CY_G6P_Ki, R00299CY_G6P_Kip, R00299CY_GSH_Kip, R00299CY_Glc_Ki, R00299CY_MgADP_Ki, R00299CY_MgATP_KM, R00299CY_MgATP_Ki, R00299CY_kfor, R00299CY_krev, cpd_C00002tot_CY, cpd_C00008tot_CY, cpd_C00031_CY, cpd_C00051_CY, cpd_C00092tot_CY, cpd_C00660tot_CY, cpd_C03339tot_CY, ec_2_7_1_1_CY) = ec_2_7_1_1_CY * (R00299CY_kfor * cpd_C00002tot_CY * cpd_C00031_CY / (R00299CY_Glc_Ki * R00299CY_MgATP_KM) - R00299CY_krev * cpd_C00092tot_CY * cpd_C00008tot_CY / (R00299CY_MgADP_Ki * R00299CY_G6P_KM)) / (1 + cpd_C00002tot_CY / R00299CY_MgATP_Ki + cpd_C00031_CY / R00299CY_Glc_Ki * (1 + cpd_C00092tot_CY / R00299CY_G6P_Kip + cpd_C00660tot_CY / R00299CY_G16P_Kip + cpd_C03339tot_CY / R00299CY_BPG_Kip + cpd_C00051_CY / R00299CY_GSH_Kip) + cpd_C00002tot_CY * cpd_C00031_CY / (R00299CY_Glc_Ki * R00299CY_MgATP_KM) + cpd_C00092tot_CY / R00299CY_G6P_Ki + cpd_C00008tot_CY / R00299CY_MgADP_Ki + cpd_C00092tot_CY * cpd_C00008tot_CY / (R00299CY_MgADP_Ki * R00299CY_G6P_KM))
- Function_for_DPE1(R05196CS_G3_KM, R05196CS_G3_Ki, R05196CS_G5_KM, R05196CS_G5_Ki, R05196CS_Glc_KM, R05196CS_Keq, R05196CS_kcat, cpd_C00031_CS, cpd_C01835_CS, cpd_G00343_CS, ec_2_4_1_25_CS) = R05196CS_kcat * ec_2_4_1_25_CS * (cpd_C01835_CS^2 - cpd_C00031_CS * cpd_G00343_CS / R05196CS_Keq) / (R05196CS_G3_KM * cpd_C01835_CS + cpd_C01835_CS^2 + R05196CS_G3_KM * R05196CS_G3_Ki / (R05196CS_Glc_KM * R05196CS_G5_Ki) * (R05196CS_G5_KM * cpd_C00031_CS * (1 + cpd_C01835_CS / R05196CS_G3_Ki) + R05196CS_Glc_KM * cpd_G00343_CS * (1 + cpd_C01835_CS / R05196CS_G3_Ki) + cpd_C00031_CS * cpd_G00343_CS))
- Function_for_Maltotriose_formation_from_Starch(R02112CS_Gn_KM, R02112CS_Gn_kcat, conv_gm_umole, cpd_C00369_CS, cpd_C00369db_CS, ec_3_2_1_2_CS, f_G3, f_bamylase) = R02112CS_Gn_kcat * ec_3_2_1_2_CS * f_G3 * (f_bamylase * cpd_C00369_CS + cpd_C00369db_CS) / (conv_gm_umole * (f_G3 * (f_bamylase * cpd_C00369_CS + cpd_C00369db_CS) + R02112CS_Gn_KM))
- Function_for_DPE2(AT2G40840CY_AG_KM, AT2G40840CY_AG_Ki, AT2G40840CY_G2_KM, AT2G40840CY_G2_Ki, AT2G40840CY_GlcAG_KM, AT2G40840CY_GlcAG_Ki, AT2G40840CY_Glc_KM, AT2G40840CY_Keq, AT2G40840CY_kcat, cpd_C00031_CY, cpd_C00208_CY, cpd_C00569Glc_CY, cpd_C00569_CY, ec_2_4_1_25_CY) = AT2G40840CY_kcat * ec_2_4_1_25_CY * (cpd_C00208_CY * cpd_C00569_CY - cpd_C00031_CY * cpd_C00569Glc_CY / AT2G40840CY_Keq) / (AT2G40840CY_AG_KM * cpd_C00208_CY + AT2G40840CY_G2_KM * cpd_C00569_CY + cpd_C00208_CY * cpd_C00569_CY + AT2G40840CY_G2_KM * AT2G40840CY_AG_Ki / (AT2G40840CY_Glc_KM * AT2G40840CY_GlcAG_Ki) * (AT2G40840CY_GlcAG_KM * cpd_C00031_CY * (1 + cpd_C00208_CY / AT2G40840CY_G2_Ki) + AT2G40840CY_Glc_KM * cpd_C00569Glc_CY * (1 + cpd_C00569_CY / AT2G40840CY_AG_Ki) + cpd_C00031_CY * cpd_C00569Glc_CY))

Parameters
C00369_MW (Starch Mol. Wt.) = 0.27 µg/mol; N_Glc_Starch (Number of Glucosyl units in a Starch molecule) = 1667 1; f_bamylase (Fraction of Starch amenable to degradation by Beta Amylase only) = 0.582 1; f_G2 (Fraction of starch degraded to Maltose) = 0.87 1; f_G3 (Fraction of starch degraded to Maltotriose) = 0.13 1; conv_gm_umole (Unit conversion factor to meet SBML standards) = 1 µg/mol; ec_3_2_1_2_MW (Beta amylase molecular weight) = 0.206 µg/mol; G00343_MW (Maltopentaose Mol. Wt.) = 0.000828 µg/mol; C01835_MW (Maltotriose Mol. Wt.) = 0.000504 µg/mol; C00208_MW (Maltose Mol. Wt.) = 0.000342 µg/mol; R05196CS_kcat (DPE1 kcat) = 50 1/s; R05196CS_Keq (DPE1 Keq) = 1 1
R05196CS_G3_KM (DPE1 G3 KM) = 3300 µmol/l; R05196CS_Glc_KM (DPE1 Glc KM) = 11700 µmol/l; R05196CS_G5_KM (DPE1 G5 KM) = 210 µmol/l; R05196CS_G3_Ki (DPE1 G3 Ki) = 746.42 µmol/l; R05196CS_Glc_Ki (DPE1 Glc Ki) = 5571.43 µmol/l; R05196CS_G5_Ki (DPE1 G5 Ki) = 100 µmol/l; AT2G40840CY_kcat (DPE2 kcat) = 50 1/s; AT2G40840CY_Keq (DPE2 Keq) = 1 1; AT2G40840CY_Glc_KM (DPE2 Glc KM) = 11700 µmol/l; AT2G40840CY_G2_KM (DPE2 Maltose KM) = 4600 µmol/l; AT2G40840CY_AG_KM (DPE2 AG KM) = 1100 µmol/l; AT2G40840CY_GlcAG_KM (DPE2 GlcAG KM) = 1100 µmol/l
AT2G40840CY_Glc_Ki (DPE2 Glc Ki) = 5571.43 µmol/l; AT2G40840CY_G2_Ki (DPE2 Maltose Ki) = 2190.48 µmol/l; AT2G40840CY_AG_Ki (DPE2 AG Ki) = 1000 µmol/l; AT2G40840CY_GlcAG_Ki (DPE2 GlcAG Ki) = 1000 µmol/l; R06050CY_kcat (Cytosolic glucan phosphorylase kcat) = 50 1/s; R06050CY_GlcAG_KM (Cytosolic glucan phosphorylase Glucosyl Arabinogalactan KM) = 2100 µmol/l; R06050CY_GlcAG_Ki (Cytosolic glucan phosphorylase Glucosyl Arabinogalactan Ki) = 3800 µmol/l; R06050CY_AG_KM (Cytosolic glucan phosphorylase Arabinogalactan KM) = 3800 µmol/l; R06050CY_Pi_KM (Cytosolic glucan phosphorylase Pi KM) = 5900 µmol/l; R06050CY_G1P_KM (Cytosolic glucan phosphorylase G1P KM) = 2000 µmol/l; R06050CY_G1P_Ki (Cytosolic glucan phosphorylase G1P Ki) = 3100 µmol/l; R06050CY_Keq (Cytosolic glucan phosphorylase Keq) = 0.000615 1
TC_2_A_84_1_2_kcat (Maltose exporter (MEX) kcat) = 5.963 1/s; TC_2_A_84_1_2_KM (Maltose exporter (MEX) KM) = 4000 µmol/l; TC_2_A_1_1_17_kcat (Glucose transporter (pGlcT) kcat) = 240.278 1/s; TC_2_A_1_1_17_KM (Glucose transporter (pGlcT) KM) = 19300 µmol/l; R02112CS_Gn_KM (Beta Amylase KM for Starch) = 0.5 g/l; R02112CS_G5_KM (Beta Amylase KM for Maltopentaose) = 1.46 g/l; R02112CS_G2C_KM (Beta Amylase KM for Maltose condensation) = 4.19 g²/l²; R02112CS_Keq (Keq for Maltotetraose degradation) = 18800 g/l; R02112CS_Gn_kcat (kcat_betaamylase_Starch) = 0.073 1/s; R02112CS_G5_kcat (kcat_betaamylase_Maltopentaose) = 0.0913 1/s; ec_3_2_1_68_CS_kcat (Isoamylase kcat) = 0.0198 1/s; R00299CY_kfor (Hexokinase kcat,forward) = 180 1/s
R00299CY_Keq (Hexokinase Keq) = 155 1; R00299CY_MgATP_KM (Hexokinase KM(MgATP)) = 1000 µmol/l; R00299CY_MgATP_Ki (Hexokinase Ki(MgATP)) = 1000 µmol/l; R00299CY_Glc_KM (Hexokinase KM(glucose)) = 47 µmol/l; R00299CY_Glc_Ki (Hexokinase Ki(glucose)) = 47 µmol/l; R00299CY_G6P_KM (Hexokinase KM(G6P)) = 47 µmol/l; R00299CY_G6P_Ki (Hexokinase Ki(G6P)) = 47 µmol/l; R00299CY_MgADP_KM (Hexokinase KM(MgADP)) = 1000 µmol/l; R00299CY_MgADP_Ki (Hexokinase Ki(MgADP)) = 1000 µmol/l; R00299CY_G6P_Kip (Hexokinase Ki(G6P),2) = 10 µmol/l; R00299CY_BPG_Kip (Hexokinase Ki(2,3-bisphosphoglycerate)) = 4000 µmol/l; R00299CY_G16P_Kip (Hexokinase Ki(glucose 1,6-bisphosphate) = 30 µmol/l
R00299CY_GSH_Kip (Hexokinase Ki(glutathione)) = 3000 µmol/l

Initial assignments
- Cytosol = 0.447 * Cell
- Chloroplast = 0.2 * Cell
- ChloroplastIntermembraneSpace = 0.01 * Chloroplast
- ChloroplastStroma = 0.5 * Chloroplast